Exogenous pathway of lipid metabolism.apo B-48 = apolipoprotein B-48, apo C-II = apolipoprotein C-II, TG = triglyceride, apo E = apolipoprotein E, LPL = lipoprotein lipase
Lipids in Children and Links to Adult Vascular Disease. John C Coakley. Clin Biochem Rev. 2018 Aug;39(3):65-76. PMC6370283, F1

Candidate Homo sapiens genes, from OCR of the figure and alias matching: TG, APOE, LPL
